Curated chemical-gene interactions, Comparative Toxicogenomics Database
Organism: Mus musculus

The compound results in decreased expression of protein:
- Aif1, Aim2, Casp1, Gfap, Il1b, Pycard, Tnf (PMID 37633621)

The compound results in increased expression of protein:
- Bdnf, Dlg4, Nlgn1, Syp (PMID 37633621)

Effects on cell and tissue processes:
- the compound results in decreased glial cell activation, in Brain (PMID 37633621)
- the compound results in increased motor behavior, in Brain (PMID 37633621)
- the compound results in increased negative regulation of apoptotic DNA fragmentation, in Brain (PMID 37633621)
- the compound results in increased negative regulation of apoptotic process, in Brain (PMID 37633621)
- the compound results in increased negative regulation of inflammatory response, in Brain (PMID 37633621)

Compound: Angong Niuhuang Pill (MeSH C000620716)
